Type: protein
Organism: Homo sapiens

Curated causal relations that act on it:
KIF4A (Chromosome-associated kinesin KIF4A) up-regulates the activity of [this protein] by binding.
  Evidence (PMID 15297875; Homo sapiens): These results suggest that KIF4 and its binding partner [this protein] play essential roles in the organization of central spindles and midzone formation. KIF4 deficiency leads to mislocalization of [this protein], MKLP1, CENP-E and chromosomal passenger proteins

CDK16 (Cyclin-dependent kinase 16) up-regulates the activity of [this protein] by phosphorylation at Thr481 (RRGLAPNtPGKARKL).
  Evidence (PMID 35449080; Homo sapiens, MDA-MB-231 cell): Mechanistically, CDK16 exerts its function by phosphorylating [this protein] ([this protein]) to regulate spindle formation during mitosis. Indeed, immunoblot analysis showed that [this protein] phosphorylation at the T481 site (CDK-dependent major phosphorylation site) fluctuated with the abundance of CDK16 protein in the cell cycle process

CyclinY/CDK16 (complex: CDK16, CCNY) up-regulates the activity of [this protein] by phosphorylation at Thr481 (RRGLAPNtPGKARKL).
  Evidence (PMID 35449080; Homo sapiens, MDA-MB-231 cell): Mechanistically, CDK16 exerts its function by phosphorylating [this protein] ([this protein]) to regulate spindle formation during mitosis. Indeed, immunoblot analysis showed that [this protein] phosphorylation at the T481 site (CDK-dependent major phosphorylation site) fluctuated with the abundance of CDK16 protein in the cell cycle process

PLK1 (Serine/threonine-protein kinase PLK1) down-regulates the activity of [this protein] by phosphorylation.
  Evidence (PMID 22621898; Homo sapiens): Plk1 negatively regulates [this protein] to prevent premature midzone formation before cytokinesis. Plk1, but not Cdk1, phosphorylates [this protein] on Thr-602 to prevent premature midzone assembly in metaphase.

CyclinE/CDK2 (complex: CCNE2, CDK2) acts, with unknown effect, on [this protein] by phosphorylation at Thr470 (LYGSAPRtPSKRRGL), Thr481 (RRGLAPNtPGKARKL).
  Evidence (PMID 9885575): We have shown that [this protein] is a good in vitro substrate for several CDKs, and that it is also phosphorylated in a cell cycle–dependent manner in vivo at Thr-481 (major mitosis. and Thr-470 (minor site), which are the in vitro phosphorylation sites.

Regulated entity: PRC1
Identifier: O43663
Protein name: Protein regulator of cytokinesis 1